Organism: multiple species (generic pathway)

Steps (the source gives no order; links and order are inferred where one step's product is used by another):

Reaction 1: State transition
MLK-2 → MLK-2 {active}
Takes place in: synapse
Activated by: Ca2+
Where:
  MLK-2: family of Homo sapiens MAP3K10; Drosophila melanogaster slpr
Followed by: step 7, step 6, step 8, step 2

Reaction 2: State transition
SEK-1 → SEK-1 {active}
Takes place in: synapse
Catalysed by: MLK-2 {active}
Where:
  SEK-1: family of Homo sapiens MAP2K4; Caenorhabditis elegans sek-1; Mus musculus Map2k4; Rattus norvegicus Map2k4
Followed by: step 3

Reaction 3: State transition
JNK-2 → JNK-2 {active}
Takes place in: synapse
Catalysed by: SEK-1 {active}
Where:
  JNK-2: family of Homo sapiens MAPK9; Canis lupus familiaris MAPK9; Monodelphis domestica MAPK9; Mus musculus Mapk9; Ornithorhynchus anatinus MAPK9; Pan troglodytes MAPK9; Rattus norvegicus Mapk9
Followed by: step 6, step 4

Reaction 4: State transition
c-Jun → c-Jun
Takes place in: synapse
Catalysed by: JNK-2 {active}
Where:
  c-Jun: family of Homo sapiens JUN; Bos taurus JUN; Gallus gallus JUN; Mus musculus Jun; Rattus norvegicus Jun
Followed by: step 5

Reaction 5: Heterodimer association
c-Jun + Fos protein → Complex (Fos protein/c-Jun)
Takes place in: synapse
Where:
  Fos protein: family of Homo sapiens FOS; Bos taurus FOS; Canis lupus familiaris FOS; Macaca mulatta FOS; Monodelphis domestica FOS; Mus musculus Fos; Pan troglodytes FOS; Rattus norvegicus Fos; Xenopus tropicalis fos
  Complex (Fos protein/c-Jun) = complex of c-Jun, Fos protein
Followed by: Gene transcription

Reaction 6: State transition
MLK-2 {active} → MLK-2 {active}
Takes place in: synapse
Catalysed by: JNK-2 {active}
Followed by: Apoptosis

Reaction 7: State transition
MAPKK7 → MAPKK7 {active}
Takes place in: synapse
Catalysed by: MLK-2 {active}
Where:
  MAPKK7: family of Homo sapiens MAP2K7; Mus musculus Map2k7; Pan troglodytes MAP2K7; Rattus norvegicus Map2k7

Reaction 8: State transition
MAPKK4 → MAPKK4 {active}
Takes place in: synapse
Catalysed by: MLK-2 {active}
Where:
  MAPKK4: family of Homo sapiens MAP2K4; Danio rerio map2k4a; Macaca mulatta MAP2K4; Mus musculus Map2k4; Pan troglodytes MAP2K4

Reaction 9: Transcription
Product: HTT (RNA)
Template: HTT (DNA)
Takes place in: synapse
Activated by: Iron
Where:
  HTT (DNA): genes of PANTHER subfamilies PTHR10170:SF10
Followed by: step 10

Reaction 10: Translation
Product: Htt
Template: HTT (RNA)
Takes place in: synapse
Where:
  Htt: family of Homo sapiens HTT; Canis lupus familiaris HTT; Macaca mulatta HTT; Mus musculus Htt; Rattus norvegicus Htt
Followed by: step 11, step 18, step 35, step 39, step 13

Reaction 11: Transcription
Product: BDNF (RNA)
Template: BDNF (DNA)
Takes place in: synapse
Activated by: Htt
Where:
  BDNF (DNA): genes of PANTHER subfamilies PTHR11589:SF3
Followed by: step 12

Reaction 12: Translation
Product: BDNF
Template: BDNF (RNA)
Takes place in: synapse
Where:
  BDNF: family of Homo sapiens BDNF; Bos taurus BDNF; Danio rerio bdnf; Gallus gallus BDNF; Mus musculus Bdnf; Pan troglodytes BDNF
Followed by: Apoptosis

Reaction 13: Heterodimer association
Htt + Hip-1 → Complex (Htt/Hip-1)
Takes place in: synapse
Where:
  Hip-1: family of Homo sapiens HIP1; Macaca mulatta HIP1; Pan troglodytes HIP1
  Complex (Htt/Hip-1) = complex of Htt, Hip-1

Reaction 14: Transcription
Product: PolyQ HTT (RNA)
Template: PolyQ HTT (DNA)
Takes place in: synapse
Activated by: Iron
Where:
  PolyQ HTT (DNA): genes of PANTHER subfamilies PTHR10170:SF10
Followed by: step 15

Reaction 15: Translation
Product: PolyQ Htt
Template: PolyQ HTT (RNA)
Takes place in: synapse
Where:
  PolyQ Htt: family of Homo sapiens HTT; Canis lupus familiaris HTT; Macaca mulatta HTT; Mus musculus Htt; Rattus norvegicus Htt
Followed by: step 19, step 20, step 17, step 21, step 16, Oxidative stress, Membrane depolarization

Reaction 16: State transition
Caspase 3 → Caspase 3 {active}
Takes place in: synapse
Catalysed by: PolyQ Htt
Where:
  Caspase 3: family of Homo sapiens CASP3; Canis lupus familiaris CASP3; Danio rerio casp3a; Gallus gallus CASP3; Macaca mulatta CASP3; Mus musculus Casp3; Rattus norvegicus Casp3
Followed by: step 35, Apoptosis

Reaction 17: State transition
PolyQ Htt → 8 PolyQ Htt
Takes place in: synapse
Catalysed by: Complex (Arfaptin-2/ARF)
Where:
  PolyQ Htt (as a complex) = complex of PolyQ Htt
  Complex (Arfaptin-2/ARF) = complex of Arfaptin-2, ARF
  Arfaptin-2: family of Homo sapiens ARFIP2; Bos taurus ARFIP2; Macaca mulatta ARFIP2; Monodelphis domestica ARFIP2; Mus musculus Arfip2; Pan troglodytes ARFIP2; Rattus norvegicus Arfip2
  ARF: family of Homo sapiens ARL4A, ARL4D, ARF3, ARF1, ARF6, ARF4, ARF5, ARL1, ARL4C; Anopheles gambiae 1273032, 1270190; Arabidopsis thaliana ARFB1C, ARFA1B, ARFD1A, ARFA1E, ARFB1B, ARFA1F, ARF3, ARF2-B, ARFD1B; Aspergillus nidulans FGSC A4 ANIA_01126; Batrachochytrium dendrobatidis JAM81 BATDEDRAFT_36333; Bos taurus ARF2, ARL4D, ARL1, ARF1, ARF4, ARL4A, ARF6; Branchiostoma floridae LOC118423893; Caenorhabditis briggsae A0AAE9D5A2, A0AAE9D391, A0AAE9AF58, A0AAE9ITB6; Caenorhabditis elegans arl-8, arf-6, warf-1, arf-1, arl-1; Candida albicans SC5314 Q5AND9; Canis lupus familiaris ARL4D, ARL1, ARL17A, ARF4; Chlamydomonas reinhardtii CHLRE_02g142687v5; Cryptococcus deneoformans JEC21 ARF; Danio rerio arf6b, arf2a, arl4ca, zgc:77650, arl1, arf1, arl4cb, arf2b, arf3b; Dictyostelium discoideum arfA; Dictyostelium purpureum arfA; Drosophila melanogaster Arf6, Arf1, Arl1, Arf4, Arl4; Entamoeba histolytica HM-1:IMSS C4LXL1; Gallus gallus ARL4A; Giardia lamblia ATCC 50803 GL50803_007789; Ixodes scapularis Arf79F; Leishmania major Q4QEJ1, LMJF_04_0480; Macaca mulatta ARL4D, ARL4A, ARL4C; Monodelphis domestica ARF5, F6SY88, ARL1, ARL4C, ARL4D, F6Z8M9, ARF6; Monosiga brevicollis MONBRDRAFT_35269; Mus musculus Arf3, Arf2, Arl1, Arf5, Arl4c, Arf6, Arl4d, Arl4a, Arf1, Arf4; Mycosarcoma maydis UMAG_00387; Nematostella vectensis NEMVEDRAFT_v1g166872, NEMVEDRAFT_v1g242285; Neurospora crassa OR74A NCU08340; Ornithorhynchus anatinus ARF6, LOC100093050, ARL4A; Oryza sativa Japonica Group Os07g0223100, Os10g0580200, Os03g0811900, Os08g0248900, ARF; Pan troglodytes ARL4D, ARL1, ARF5, ARF4, ARF1, ARL4A, ARF6, ARL4C; Parastagonospora nodorum SN15 A0A7U2F7C1; Physcomitrium patens LOC112281702, LOC112281701; Plasmodium falciparum 3D7 ARF1, PF3D7_1034700; Pristionchus pacificus WBGene00094945; Puccinia graminis f. sp. tritici CRL 75-36-700-3 PGTG_00026; Rattus norvegicus Arl1, Arf5, Arf4, Arf6, Arf2, Arf3, Arl4a, Arf1, Arl4d; Saccharomyces cerevisiae S288C ARF1, ARF3, ARF2, ARL1; Schizosaccharomyces pombe 972h- arf6, arf1; Sclerotinia sclerotiorum 1980 UF-70 SS1G_06730; Trichoplax adhaerens TRIADDRAFT_63238; Trypanosoma brucei brucei TREU927 Tb09.211.4470, Tb09.211.4460; Xenopus tropicalis arl1, arl4c, arl4a
Followed by: step 18

Reaction 18: Heterodimer association
8 PolyQ Htt + Htt → Complex (Htt/PolyQ Htt)
Takes place in: synapse
Where:
  Complex (Htt/PolyQ Htt) = complex of Htt, 8 PolyQ Htt

Reaction 19: State transition
PolyQ Htt → PolyQ Htt
Takes place in: synapse
Catalysed by: Akt
Where:
  Akt: family of Homo sapiens AKT1, AKT3, AKT2; Bos taurus AKT3, AKT2, AKT1; Canis lupus familiaris AKT3; Danio rerio akt3b; Gallus gallus AKT1; Macaca mulatta AKT1, AKT3; Monodelphis domestica AKT3, AKT1; Mus musculus Akt3, Akt2, Akt1; Pan troglodytes AKT3; Rattus norvegicus Akt2, Akt1

Reaction 20: Heterodimer association
Complex (NMDA receptor/PSD-95/ Kainate receptor/Htt/ HAP1/Duo) + PolyQ Htt → Complex (PSD-95/PolyQ Htt)
Takes place in: synapse
Where:
  Complex (NMDA receptor/PSD-95/ Kainate receptor/Htt/ HAP1/Duo) = complex of Kainate receptor, PSD-95, HAP1, NMDA receptor, Duo, Htt
  Kainate receptor: family of Homo sapiens GRIK2, GRIK3, GRIK4, GRIK1, GRIK5; Bos taurus GRIK1, GRIK3; Canis lupus familiaris GRIK3, GRIK5; Danio rerio grik1b, grik6; Gallus gallus KBP, GRIK2, GRIK3, GRIK1, GRIK4; Macaca mulatta GRIK1, GRIK4, GRIK5, GRIK3; Monodelphis domestica F6S5B1, GRIK4, F7G485; Mus musculus Grik2, Grik3, Grik1, Grik4, Grik5; Ornithorhynchus anatinus GRIK2, GRIK3; Pan troglodytes GRIK4, GRIK3, GRIK2, GRIK1; Rattus norvegicus Grik1, Grik4, Grik5, Grik2, Grik3
  PSD-95: family of Homo sapiens DLG4; Bos taurus DLG4; Macaca mulatta DLG4; Monodelphis domestica F7EZ93; Mus musculus Dlg4; Pan troglodytes DLG4; Rattus norvegicus Dlg4
  HAP1: family of Homo sapiens HAP1; Mus musculus Hap1; Pan troglodytes HAP1; Rattus norvegicus Hap1
  NMDA receptor: family of Homo sapiens GRIN1, GRIN2B, GRIN2A, GRIN2C, GRIN3A, GRIN2D; Anopheles gambiae 1281696; Bos taurus GRIN2B, GRIN3A; Caenorhabditis briggsae A0AAE9EC97; Caenorhabditis elegans nmr-1; Canis lupus familiaris GRIN1, GRIN2B, GRIN3A, GRIN2A; Danio rerio grin1a, grin1b; Drosophila melanogaster Nmdar1; Gallus gallus GRIN2B, GRIN1; Macaca mulatta GRIN3A, GRIN2A, GRIN2B, GRIN1; Monodelphis domestica A0A5F8HDP6, GRIN2B; Mus musculus Grin3b, Grin2a, Grin3a, Grin2b, Grin2d, Grin1, Grin2c; Pan troglodytes GRIN3A, GRIN2B; Rattus norvegicus Grin2d, Grin2b, Grin3b, Grin1, Grin2a, Grin2c
  Duo: family of Homo sapiens KALRN; Gallus gallus KALRN; Mus musculus Kalrn; Rattus norvegicus Kalrn
  Complex (PSD-95/PolyQ Htt) = complex of PolyQ Htt, PSD-95

Reaction 21: Heterodimer association
GAPDH + PolyQ Htt → PolyQ Htt
Takes place in: synapse
Where:
  GAPDH: family of Homo sapiens GAPDH, GAPDHS; Anopheles gambiae 1278999; Aquifex aeolicus VF5 gap; Arabidopsis thaliana GAPC1, GAPA1, GAPCP2, GAPC2, GAPCP1, GAPA2, GAPB; Aspergillus nidulans FGSC A4 gpdA; Bacillus subtilis subsp. subtilis str. 168 gapA, gapB; Bos taurus GAPDH; Caenorhabditis briggsae A0AAE9EYI8, A0AAE9EY89; Caenorhabditis elegans gpd-1, gpd-3, gpd-4, gpd-2; Candida albicans SC5314 TDH3; Canis lupus familiaris LOC106558132, GAPDH; Chlamydia trachomatis D/UW-3/CX gap; Chlamydomonas reinhardtii CHLRE_01g010900v5, CHLRE_12g485150v5; Chloroflexus aurantiacus J-10-fl Caur_3729; Cryptococcus deneoformans JEC21 GPD; Danio rerio gapdh, gapdhs; Deinococcus radiodurans R1 = ATCC 13939 = DSM 20539 DR_1343; Dictyostelium discoideum gpdA; Drosophila melanogaster Gapdh2, Gapdh1, CG9010; Escherichia coli K-12 gapA; Fusobacterium nucleatum subsp. nucleatum ATCC 25586 gap; Giardia lamblia ATCC 50803 GL50803_0017043, GL50803_006687; Leishmania major LMJF_30_2970, LMJF_30_2980; Leptospira interrogans serovar Lai str. 56601 gapA; Macaca mulatta GAPDH, GAPDHS; Monodelphis domestica F7G487; Mus musculus Gapdh, Gapdhs, Gapdhrt; Mycobacterium tuberculosis H37Rv gap; Neurospora crassa OR74A gpd-1; Oryza sativa Japonica Group GAPC2, GAPC3, Os04g0459500, Os03g0129300, GAPC1; Pan troglodytes GAPDHS, GAPDH; Parastagonospora nodorum SN15 A0A7U2F0A2; Physcomitrium patens LOC112295454; Plasmodium falciparum 3D7 PF3D7_1462800; Pseudomonas aeruginosa PAO1 PA3001, gap; Rattus norvegicus AABR07025010.1, Gapdh, Gapdhs, LOC108352348; Saccharomyces cerevisiae S288C TDH3, TDH1, TDH2; Schizosaccharomyces pombe 972h- tdh1, gpd3; Sclerotinia sclerotiorum 1980 UF-70 SS1G_07798; Streptomyces coelicolor A3(2) gap2, gap; Synechocystis sp. PCC 6803 substr. Kazusa gap2, gap1; Thalassiosira pseudonana GAPD1; Thermotoga maritima MSB8 gap; Trichomonas vaginalis G3 TVAG_475220, TVAG_412780, TVAG_146910, TVAG_347410; Trypanosoma brucei brucei TREU927 Tb10.6k15.3850

Reaction 22: Transport
Complex (PolyQ Htt/GAPDH) [synapse] → Complex (PolyQ Htt/GAPDH) [nucleus]
Where:
  Complex (PolyQ Htt/GAPDH) = complex of PolyQ Htt, GAPDH
Followed by: step 23

Reaction 23: Dissociation
Complex (PolyQ Htt/GAPDH) → PolyQ Htt + GAPDH
Takes place in: nucleus
Followed by: step 24, step 29, step 30

Reaction 24: State transition
p53 → p53 {active}
Takes place in: nucleus
Catalysed by: PolyQ Htt
Where:
  p53: family of Homo sapiens TP73, TP63, TP53, CYFIP2, CYFIP1; Anopheles gambiae 1274462; Bos taurus TP53, TP73, TP63, CYFIP2; Caenorhabditis elegans gex-2; Canis lupus familiaris TP53, CYFIP2, CYFIP1, TP63; Danio rerio tp73, tp53, cyfip1, cyfip2; Dictyostelium discoideum pirA; Drosophila melanogaster Cyfip; Gallus gallus CYFIP1, CYFIP2, TP63; Macaca mulatta TP53, TP73, TP63, CYFIP1, CYFIP2; Monodelphis domestica CYFIP1; Mus musculus Trp63, Trp53, Cyfip2, Cyfip1, Trp73; Ornithorhynchus anatinus TP63, CYFIP2, CYFIP1; Pan troglodytes CYFIP1, CYFIP2, TP53, TP63; Rattus norvegicus Tp63, Tp73; Xenopus tropicalis cyfip2
Followed by: step 25, step 26, step 27, step 28

Reaction 25: Transcription
Product: Proline oxidase (RNA)
Template: Proline oxidase (DNA)
Takes place in: nucleus
Activated by: p53 {active}
Where:
  Proline oxidase (DNA): any of Hydroxyproline dehydrogenase, Proline dehydrogenase 2, mitochondrial, Proline dehydrogenase, Proline dehydrogenase, mitochondrial, Probable proline dehydrogenase, mitochondrial, Proline dehydrogenase 1, mitochondrial

Reaction 26: Transcription
Product: Bax (RNA)
Template: Bax (DNA)
Takes place in: nucleus
Activated by: p53 {active}
Where:
  Bax (DNA): genes of PANTHER subfamilies PTHR11256:SF42

Reaction 27: Transcription
Product: PUMA (RNA)
Template: PUMA (DNA)
Takes place in: nucleus
Activated by: p53 {active}

Reaction 28: Transcription
Product: PIG3 (RNA)
Template: PIG3 (DNA)
Takes place in: nucleus
Activated by: p53 {active}
Where:
  PIG3 (DNA): family of Homo sapiens PTHR44154:SF1, PTHR48106:SF18, PTHR44054:SF1, PTHR44054:SF2; Bos taurus PTHR44154:SF1, PTHR44054:SF1; Caenorhabditis elegans PTHR44154:SF1; Canis lupus familiaris PTHR44054:SF2, PTHR48106:SF18; Danio rerio PTHR44054:SF1; Dictyostelium discoideum PTHR48106:SF8, PTHR48106:SF13; Escherichia coli K-12 PTHR48106:SF13; Gallus gallus PTHR44054:SF2; Gloeobacter violaceus PCC 7421 reductase, PTHR43677:SF4; Leishmania major PTHR48106:SF13; Macaca mulatta PTHR44054:SF1, PTHR48106:SF18, PTHR44054:SF2; Methanosarcina acetivorans C2A reductase; Mus musculus PTHR44054:SF2, PTHR44154:SF1, PTHR44054:SF1; Neurospora crassa OR74A PTHR48106:SF13, PTHR48106:SF8; Pan troglodytes PTHR48106:SF18, PTHR44054:SF2, PTHR44154:SF1, PTHR44054:SF1; Rattus norvegicus PTHR44154:SF1, PTHR44054:SF1; Saccharomyces cerevisiae S288C PTHR48106:SF13; Schizosaccharomyces pombe 972h- PTHR48106:SF13; Streptomyces coelicolor A3(2) PTHR48106:SF8, PTHR43677:SF4; Xenopus tropicalis PTHR44054:SF1

Reaction 29: State transition
PolyQ Htt → 8 PolyQ Htt
Takes place in: nucleus

Reaction 30: Heterodimer association
PolyQ Htt + CBP → Complex (CBP/PolyQ Htt)
Takes place in: nucleus
Where:
  CBP: family of Homo sapiens EP300, CREBBP; Arabidopsis thaliana HAC12, HAC5, HAC2, HAC4, HAC1; Bos taurus EP300, CREBBP; Caenorhabditis elegans cbp-1; Canis lupus familiaris CREBBP; Macaca mulatta CREBBP, EP300; Monodelphis domestica CREBBP; Mus musculus Ep300, Crebbp; Pan troglodytes EP300, CREBBP; Rattus norvegicus Crebbp
  Complex (CBP/PolyQ Htt) = complex of PolyQ Htt, CBP

Reaction 31: Transport
Cytochrome c [mitochondrion] → Cytochrome c [synapse]
Where:
  Cytochrome c: family of Homo sapiens CYC1; Arabidopsis thaliana CYC1-2, CYC1-1; Bos taurus CYC1; Bradyrhizobium diazoefficiens USDA 110 fbcH; Caenorhabditis briggsae A0AAE9J2R9; Caenorhabditis elegans cyc-1; Chlamydomonas reinhardtii CHLRE_15g638500v5; Drosophila melanogaster Cyt-c1, Cyt-c1L; Leishmania major LMJF_07_0060; Macaca mulatta CYC1; Neurospora crassa OR74A cyt-1; Oryza sativa Japonica Group Os05g0301700, Os01g0935700; Pan troglodytes CYC1; Pseudomonas aeruginosa PAO1 PA4429; Saccharomyces cerevisiae S288C CYT1; Schizosaccharomyces pombe 972h- cyt1; Trypanosoma brucei brucei TREU927 Tb08.26N11.340
Followed by: step 32

Reaction 32: State transition
Apaf-1 → Apaf-1 {active}
Takes place in: synapse
Catalysed by: Cytochrome c
Where:
  Apaf-1: family of Homo sapiens APAF1; Bos taurus APAF1; Danio rerio apaf1; Macaca mulatta APAF1; Mus musculus Apaf1; Pan troglodytes APAF1
Followed by: Apoptosis

Reaction 33: State transition
Arp2/3 complex [synapse] → Arp2/3 complex {active} [clathrin coat of endocytic vesicle]
Catalysed by: Complex (Htt/SH3GL3/ PACSIN-1/Synaptojanin/ N-Wasp) [clathrin coat of endocytic vesicle]
Where:
  Arp2/3 complex: family of Homo sapiens ARPC1B, ARPC1A, ARPC5, ARPC5L; Anopheles gambiae 1279875; Arabidopsis thaliana ARPC1A, ARPC1B; Bos taurus ARPC5, ARPC1B, ARPC1A, ARPC5L; Caenorhabditis briggsae A0AAE9JB91; Caenorhabditis elegans arx-3; Canis lupus familiaris ARPC1B; Danio rerio arpc5b, arpc1a; Dictyostelium discoideum arcA; Gallus gallus RCJMB04_17n4; Monodelphis domestica LOC103104271, ARPC5L, F6X9N6; Mus musculus Arpc1b, Arpc5, Arpc1a; Ornithorhynchus anatinus ARPC1A; Pan troglodytes ARPC1B, ARPC5, ARPC1A, ARPC5L; Rattus norvegicus Arpc5, Arpc1b; Saccharomyces cerevisiae S288C ARC40; Schizosaccharomyces pombe 972h- arc1
  Complex (Htt/SH3GL3/ PACSIN-1/Synaptojanin/ N-Wasp) = complex of SH3GL3, PACSIN-1, Htt, N-Wasp, Synaptojanin
  SH3GL3: family of Homo sapiens SH3GL3; Bos taurus SH3GL3; Pan troglodytes SH3GL3
  PACSIN-1: family of Homo sapiens PACSIN1; Bos taurus PACSIN1; Macaca mulatta PACSIN1; Mus musculus Pacsin1; Rattus norvegicus Pacsin1
  N-Wasp: family of Homo sapiens WASL; Bos taurus WASL; Canis lupus familiaris WASL; Gallus gallus WASL; Macaca mulatta WASL; Mus musculus Wasl; Ornithorhynchus anatinus WASL; Pan troglodytes WASL
  Synaptojanin: family of Homo sapiens SYNJ1; Caenorhabditis briggsae A0AAE9EQX4; Caenorhabditis elegans unc-26
Followed by: step 38

Reaction 34: State transition
Calpain → Calpain {active}
Takes place in: synapse
Catalysed by: Ca2+
Where:
  Calpain: family of Homo sapiens CAPN3, CAPN6, CAPN5, CAPN2, CAPNS1, CAPN11, CAPN1, CAPN10, CAPNS2, CAPN7, CAPN12, CAPN9; Anopheles gambiae AGAP010834; Bos taurus CAPNS1, CAPN3, CAPN6, CAPN2, CAPN7, CAPN5; Caenorhabditis briggsae A0AAE9A5H7; Caenorhabditis elegans tra-3, clp-2; Canis lupus familiaris CAPN1, CAPN6, CAPN7, CAPN3; Danio rerio capn1; Drosophila melanogaster CalpA; Gallus gallus CAPN3, CAPN2, CAPN11; Macaca mulatta CAPN6, CAPN2, CAPN3, CAPN10, CAPN1, CAPN7, CAPN12, CAPN5; Mus musculus Capn12, Capn6, Capn3, Capns1, Capn10, Capn5, Capn9, Capns2, Capn8, Capn1, Capn2, Capn7; Pan troglodytes CAPN7, CAPN6, CAPN1, CAPNS1, CAPN2, CAPN9, CAPN10, CAPN3; Rattus norvegicus Capn2, Capn1, Capn5, Capn9, Capn7, Capn12, Capn6, Capn3, Capn8
Followed by: step 35

Reaction 35: Truncation
Htt → Truncated Htt + Protein fragment
Takes place in: synapse
Catalysed by: Caspase 6 {active} | Calpain {active} | Caspase 3 {active}
Where:
  Truncated Htt: family of Homo sapiens HTT; Canis lupus familiaris HTT; Macaca mulatta HTT; Mus musculus Htt; Rattus norvegicus Htt
  Caspase 6: family of Gallus gallus CASP6; Rattus norvegicus Casp6
Followed by: step 36

Reaction 36: State transition
Truncated Htt → 8 Truncated Htt
Takes place in: synapse
Where:
  Truncated Htt (as a complex) = complex of Truncated Htt

Reaction 37: State transition
GTP + Complex (Rac/GDP) → Complex (Rac/GTP) + GDP
Takes place in: synapse
Catalysed by: Complex (NMDA receptor/PSD-95/ Kainate receptor/Htt/ HAP1/Duo)
Where:
  Complex (Rac/GDP) = complex of GDP, Rac
  Rac: family of Homo sapiens RAC1, RHOG, RAC2, RHOJ, RHOQ, CDC42; Anopheles gambiae Cdc42, 1281597; Arabidopsis thaliana ARAC7, ARAC9, ARAC11, ARAC4, ARAC1, ARAC3, ARAC2; Aspergillus nidulans FGSC A4 ANIA_07487; Bos taurus RAC2, RHOQ, RHOJ, RHOG; Branchiostoma floridae LOC118430530, LOC118428683; Caenorhabditis briggsae A0AAE8ZMX6, A0AAE9DKT9; Caenorhabditis elegans mig-2, ced-10, rac-2, cdc-42; Candida albicans SC5314 CDC42; Canis lupus familiaris RHOJ, CDC42; Danio rerio rac1b, rac1a, rac3b, rac3a, rhoq, cdc42; Dictyostelium discoideum rac1C, rac1B, racC, racA, rac1A, racB; Dictyostelium purpureum rac1A, rac1B, racC; Drosophila melanogaster Cdc42, Rac2, Mtl, Rac1; Entamoeba histolytica HM-1:IMSS RACC, RACG, RACA, EHI_197840; Eremothecium gossypii ATCC 10895 CDC42; Gallus gallus RAC1, CDC42; Ixodes scapularis LOC120837088; Macaca mulatta RHOJ, RHOG, A0A5F8A3D7, CDC42; Monodelphis domestica RHOG, RHOQ, CDC42, RAC3; Mus musculus Cdc42, Rhog, Rac1, Rac2, Rhoj, Rhoq; Oryza sativa Japonica Group RAC6, RAC4, RAC7, RAC1, RAC2, RAC5; Pan troglodytes RHOJ, RHOG; Parastagonospora nodorum SN15 A0A7U2FFE9; Physcomitrium patens LOC112289166; Rattus norvegicus Rhoq, Rhog, Cdc42, Rac2, Rhoj, Rac1; Saccharomyces cerevisiae S288C CDC42; Schizosaccharomyces pombe 972h- cdc42; Sclerotinia sclerotiorum 1980 UF-70 SS1G_13726; Xenopus tropicalis cdc42, rac1
  Complex (Rac/GTP) = complex of GTP, Rac
Followed by: step 38

Reaction 38: State transition
Actin → 8 Actin
Takes place in: synapse
Catalysed by: Arp2/3 complex {active} [clathrin coat of endocytic vesicle] | Complex (Rab8/FIP-2/ Htt)
Regulated by: Complex (Rac/GTP)
Where:
  Actin: family of Homo sapiens ACTG2, ACTR2, ACTC1, ACTA2, ACTG1, ACTB, ACTA1, ACTBL2; Anopheles gambiae Act5C, 1281498; Arabidopsis thaliana ACT9, ACT5, ACT2, ACT4, ACT12, ACT7; Aspergillus nidulans FGSC A4 acnA; Bos taurus ACTA1, ACTB, ACTR2, ACTG1, ACTC1, ACTG2, ACTA2; Branchiostoma floridae LOC118429847, LOC118429848, LOC118429846, LOC118428931, LOC118429849, LOC118430581, LOC118428830, LOC118430578, LOC118424557, LOC118404043, LOC118429843, LOC118428935, LOC118412592, LOC118411412, LOC118429845; Caenorhabditis briggsae A0AAE9EZP3; Caenorhabditis elegans arx-1, act-2, act-3, act-4, act-5, arx-2, act-1; Canis lupus familiaris ACTR2, ACTB; Chlamydomonas reinhardtii CHLRE_13g603700v5; Ciona intestinalis F6SCP4, LOC100185123, LOC100176797; Cryptococcus deneoformans JEC21 CNA04650; Danio rerio actb1, actr2b, acta2, actc1b, actc2, F1RCB6, actr2a, acta1a, acta1b, actb2; Dictyostelium discoideum act10, act3, act18, act23, act22, act1; Dictyostelium purpureum DICPUDRAFT_46519, DICPUDRAFT_90232, DICPUDRAFT_48914; Drosophila melanogaster Act88F, Act79B, Act42A, Arp53D, Act5C, Act87E, Act57B; Entamoeba histolytica HM-1:IMSS EHI_107290; Eremothecium gossypii ATCC 10895 ACT1; Gallus gallus ACTG2, ACTB, ACTC1, ACTG1L, ACTG1, ACTR2, ACTA2, ACTA1; Giardia lamblia ATCC 50803 GL50803_0040817; Leishmania major ACT; Macaca mulatta ACTB, ACTC1, ACTG2, ACTR2, ACTG1; Monodelphis domestica ACTG2, ACTC1, LOC100016601, LOC100029767, ACTBL2, ACTG1, LOC100020439, F6ZPQ4, LOC103092677, LOC130456557; Monosiga brevicollis MONBRDRAFT_37852; Mus musculus Actbl2, Actg2, Actg1, Actb, Actc1, Actr2, Acta2, Acta1; Mycosarcoma maydis UMAG_11232; Nematostella vectensis NEMVEDRAFT_v1g188243, NEMVEDRAFT_v1g234494, NEMVEDRAFT_v1g242065, NEMVEDRAFT_v1g210933, NEMVEDRAFT_v1g169611; Neurospora crassa OR74A act; Ornithorhynchus anatinus ACTG2, LOC100092493, LOC100073534, ACTB; Oryza sativa Japonica Group A0A0P0XZ28, Os12g0163700, ACT7, Os05g0106600, ACT3, Os05g0438800, ACT2, ACT1; Pan troglodytes ACTA1, ACTC1, ACTBL2, ACTR2, ACTB; Parastagonospora nodorum SN15 A0A7U2I1Q5; Physcomitrium patens LOC112281251, LOC112281618, LOC112287653, LOC112289521, LOC112289636, LOC112280574; Plasmodium falciparum 3D7 ACT1, ACT2; Pristionchus pacificus WBGene00275837, WBGene00098673; Puccinia graminis f. sp. tritici CRL 75-36-700-3 PGTG_05488; Rattus norvegicus Actc1, Actr2, Actb, Acta1, Actbl2, Actg2, Actg1; Saccharomyces cerevisiae S288C ACT1; Schizosaccharomyces pombe 972h- act1; Sclerotinia sclerotiorum 1980 UF-70 SS1G_08733; Strongylocentrotus purpuratus CYIIIA, LOC581650, LOC592912, CYIIIB, LOC581500; Trichomonas vaginalis G3 A0A8U0WPZ0, TVAG_054030, TVAG_090470, TVAG_512800; Trichoplax adhaerens TRIADDRAFT_63375, TRIADDRAFT_49626, TRIADDRAFT_35956, TRIADDRAFT_56111; Trypanosoma brucei brucei TREU927 Tb09.211.0620; Xenopus tropicalis actb, MGC75582, actg1, acta2, actc1, acta4, top1mt; Yarrowia lipolytica CLIB122 ACT1
  Actin (as a complex) = complex of Actin
  Complex (Rab8/FIP-2/ Htt) = complex of Htt, Rab8, FIP-2
  Rab8: family of Homo sapiens RAB8A; Arabidopsis thaliana RABA1A; Mus musculus Rab8a; Rattus norvegicus Rab8a
  FIP-2: family of Homo sapiens TNFAIP8, OPTN; Bos taurus TNFAIP8; Gallus gallus TNFAIP8; Macaca mulatta OPTN; Monodelphis domestica TNFAIP8; Mus musculus Tnfaip8, Optn; Ornithorhynchus anatinus TNFAIP8; Pan troglodytes TNFAIP8, OPTN; Rattus norvegicus Optn
Followed by: step 39

Reaction 39: Heterodimer association
Clathrin [synapse] + alpha-Adaptin [synapse] + Complex (Hip-12/Hip-1) [synapse] + 8 Actin [synapse] + Htt [synapse] → Complex (Hip-12/Hip-1/ Clathrin/alpha-Adaptin/ Htt/Actin) [clathrin coat of endocytic vesicle]
Where:
  Clathrin: family of Homo sapiens CLTB; Bos taurus CLTB, CLTA; Drosophila melanogaster Clc; Mus musculus Cltb, Clta; Pan troglodytes CLTA; Rattus norvegicus Cltb
  alpha-Adaptin: family of Homo sapiens AP2A1, AP2A2; Arabidopsis thaliana ALPHA-ADR, ALPHAC-AD; Bos taurus AP2A2; Caenorhabditis briggsae A0AAE9JNK4; Caenorhabditis elegans apa-2; Dictyostelium discoideum ap2a1-1; Drosophila melanogaster AP-2alpha; Gallus gallus AP2A2; Macaca mulatta AP2A1, AP2A2; Mus musculus Ap2a1, Ap2a2; Neurospora crassa OR74A NCU03440; Pan troglodytes AP2A1, AP2A2; Rattus norvegicus Ap2a1, Ap2a2; Saccharomyces cerevisiae S288C APL3; Schizosaccharomyces pombe 972h- apl3
  Complex (Hip-12/Hip-1) = complex of Hip-12, Hip-1
  Hip-12: family of Homo sapiens HIP1R, IFT57; Macaca mulatta HIP1R, IFT57; Mus musculus Ift57, Hip1r; Pan troglodytes IFT57, HIP1R; Rattus norvegicus Hip1r, Ift57
  Complex (Hip-12/Hip-1/ Clathrin/alpha-Adaptin/ Htt/Actin) = complex of Htt, alpha-Adaptin, Hip-1, Hip-12, 8 Actin, Arp2/3 complex {active}, Clathrin

Reaction 40: Heterodimer association
Hippi + Hip-1 → Complex (Hip-1/Hippi)
Takes place in: synapse
Where:
  Hippi: family of Homo sapiens IFT57; Macaca mulatta IFT57; Mus musculus Ift57; Pan troglodytes IFT57; Rattus norvegicus Ift57
  Complex (Hip-1/Hippi) = complex of Hip-1, Hippi
Followed by: step 41

Reaction 41: Truncation
Pro-caspase 8 → Caspase 8 {active} + Protein fragment
Takes place in: synapse
Catalysed by: Complex (Hip-1/Hippi)
Where:
  Pro-caspase 8: family of Homo sapiens CASP8; Danio rerio casp8; Gallus gallus CASP8; Mus musculus Casp8; Rattus norvegicus Casp8
  Caspase 8: family of Homo sapiens CASP8; Danio rerio casp8; Gallus gallus CASP8; Mus musculus Casp8; Rattus norvegicus Casp8
Followed by: Apoptosis

Reaction 42: Dissociation
Complex (NMDA receptor/PSD-95/ Kainate receptor/Htt/ HAP1/Duo) → Duo + Kainate receptor {active} + Complex (PSD-95/PolyQ Htt) + Complex (Htt/HAP1) + NMDA receptor {active}
Takes place in: synapse
Where:
  Complex (Htt/HAP1) = complex of Htt, HAP1
Followed by: step 43, step 44

Reaction 43: Transport
Ca2+ → Ca2+ [synapse]
Catalysed by: NMDA receptor {active} [synapse]

Reaction 44: Transport
Ca2+ → Ca2+ [synapse]
Catalysed by: Kainate receptor {active} [synapse]

Reaction 45: Transport
Ca2+ [mitochondrion] → Ca2+ [synapse]
Activated by: the process Membrane depolarization

Reaction 46: State transition
beta-Tubulin → 2 beta-Tubulin
Takes place in: synapse
Catalysed by: Complex (Rab8/FIP-2/ Htt)
Where:
  beta-Tubulin: family of Homo sapiens TUBB8, TUBB2B, TUBB3, TUBB, TUBB4B, TUBB6, TUBB2A, TUBB4A, TUBB1; Anopheles gambiae 1271023; Arabidopsis thaliana TUBB2, TUBB8, TUBB9, TUBB4, TUBB1; Aspergillus nidulans FGSC A4 tubC, benA; Batrachochytrium dendrobatidis JAM81 BATDEDRAFT_15405, BATDEDRAFT_37213; Bos taurus TUBB4A, TUBB3, TUBB6, TUBB2B, TUBB4B, TUBB; Branchiostoma floridae LOC118412815, LOC118431908; Caenorhabditis briggsae A0AAE9FCT0; Caenorhabditis elegans tbb-2, tbb-4, mec-7, ben-1, tbb-6, tbb-1; Canis lupus familiaris TUBB, TUBB4A; Chlamydomonas reinhardtii CHLRE_12g542250v5; Ciona intestinalis LOC100184511; Danio rerio tubb2, tubb6, tubb4ba, zgc:65894, tubb5, tubb4bb; Dictyostelium discoideum tubB; Dictyostelium purpureum DICPUDRAFT_47166; Drosophila melanogaster betaTub56D, betaTub85D, betaTub60D, betaTub65B; Eremothecium gossypii ATCC 10895 AGOS_ACR225C; Gallus gallus TUBB1, P09652, TUBB, TUBB6, TUBB2B, TUBB4B, TUBB3; Giardia lamblia ATCC 50803 GL50803_00101291; Ixodes scapularis LOC8026892, LOC8033653; Leishmania major LMJF_33_0792, LMJF_08_1230, LMJF_21_1860; Macaca mulatta TUBB, LOC106996503, TUBB2B, TUBB3, TUBB1; Monodelphis domestica A0A5F8H8U7, TUBB, TUBB6, TUBB1; Mus musculus Tubb1, Tubb2b, Tubb4a, Tubb2a, Tubb4b, Tubb5, Tubb6, Tubb3; Nematostella vectensis NEMVEDRAFT_v1g245773, NEMVEDRAFT_v1g167737, NEMVEDRAFT_v1g229095, NEMVEDRAFT_v1g118944; Neurospora crassa OR74A tub-2; Ornithorhynchus anatinus TUBB, LOC114805411, TUBB6; Oryza sativa Japonica Group TUBB7, TUBB3, TUBB4, TUBB6, TUBB8, TUBB2, TUBB1; Pan troglodytes TUBB4B, TUBB, LOC750209, TUBB3, TUBB4A, TUBB1, TUBB8; Parastagonospora nodorum SN15 A0A7U2I2X9; Physcomitrium patens LOC112282495, LOC112283884, Pp3c21_17170, LOC112278684, LOC112285519, LOC112282642, LOC112283545; Plasmodium falciparum 3D7 PF10_0084; Pristionchus pacificus WBGene00111311, WBGene00273840, WBGene00092447; Puccinia graminis f. sp. tritici CRL 75-36-700-3 PGTG_12204; Rattus norvegicus Tubb2b, Tubb4b, Tubb3, Tubb2a, Tubb5; Saccharomyces cerevisiae S288C TUB2; Schizosaccharomyces pombe 972h- nda3; Sclerotinia sclerotiorum 1980 UF-70 SS1G_04652; Strongylocentrotus purpuratus LOC115918681, LOC591018, LOC755967, LOC587631, LOC594413; Thalassiosira pseudonana TUB2; Trichomonas vaginalis G3 TVAG_008680, TVAG_034440; Trichoplax adhaerens TRIADDRAFT_63686; Trypanosoma brucei brucei TREU927 TB927.1.2330; Xenopus tropicalis tubb, tubb2b
  beta-Tubulin (as a complex) = complex of beta-Tubulin

Genes (118): ACTA1, ACTA2, ACTB, ACTBL2, ACTC1, ACTG1, ACTG2, ACTR2, AKT1, AKT2, AKT3, AP2A1, AP2A2, APAF1, ARF1, ARF3, ARF4, ARF5, ARF6, ARFIP2, ARL1, ARL4A, ARL4C, ARL4D, ARPC1A, ARPC1B, ARPC5, ARPC5L, BDNF, CAPN1, CAPN10, CAPN11, CAPN12, CAPN2, CAPN3, CAPN5, CAPN6, CAPN7, CAPN9, CAPNS1, CAPNS2, CASP3, CASP8, CDC42, CLTB, CREBBP, CYC1, CYFIP1, CYFIP2, DCTN1, DLG4, DNAH3, DNAH5, DNAH7, DNAH8, DNAI2, DNAL4, DYNC1H1, DYNC1I1, DYNC1I2, DYNC1LI1, DYNC1LI2, DYNC2H1, DYNLL1, DYNLL2, EP300, FOS, GAPDH, GAPDHS, GRIK1, GRIK2, GRIK3, GRIK4, GRIK5, GRIN1, GRIN2A, GRIN2B, GRIN2C, GRIN2D, GRIN3A, HAP1, HIP1, HIP1R, HTT, IFT57, JUN, KALRN, MAP2K4, MAP2K7, MAP3K10, MAPK9, OPTN, PACSIN1, RAB8A, RAC1, RAC2, RHOG, RHOJ, RHOQ, SH3GL3, SP1, SYNJ1, TAF4, TBP, TNFAIP8, TP53, TP63, TP73, TUBB, TUBB1, TUBB2A, TUBB2B, TUBB3, TUBB4A, TUBB4B, TUBB6, TUBB8, WASL

Name of the pathway: Huntington disease
PANTHER Pathway P00029

Outcomes:
- Apoptosis: activated by: Caspase 8 {active}
- Apoptosis: activated by: MLK-2 {active}
- Apoptosis: activated by: Caspase 3 {active}
- Apoptosis: activated by: BDNF
- Apoptosis: activated by: Apaf-1 {active}
- Gene transcription: activated by: Complex (Fos protein/c-Jun)
- Gene transcription: activated by: Complex (Sp1/Htt/ TAFII130/TBP)
- Gene transcription: activated by: CBP
- Membrane depolarization: activated by: PolyQ Htt
- Oxidative stress: regulated by: PolyQ Htt
- Retrograde transport: activated by: Complex (Microtubule/Dynein complex/ Dynactin/HAP1/ Htt)

Huntington's disease is associated with a mutant polyglutamine expansion in the huntingtin gene. Wild-type huntingtin protein is normally involved in vesicle endocytosis, regulation of calcium channels via the PSD-95 complex, and inhibition of apoptosis via BDNF. Mutant, polyglutamine expanded huntingtin may lose these functions, as well as gain toxicity via stimulation of apoptosis, regulation of gene transcription via p53, and abnormal calcium-mediated signal transduction pathways.
Medline=11724916
Medline=12569151
Medline=12932731
Medline=14526190
PMID: 11724916
PMID: 12569151
PMID: 12932731
PMID: 14526190